11-deoxyprostaglandin E1
Sus scrofa, Comparative Toxicogenomics Database, MeSH C034008

Interactions in context:
- 11-deoxyprostaglandin E1 inhibits the reaction [Ibuprofen results in decreased expression of NOS3 mRNA] (PMID 10525081)
